Possible Homo sapiens genes, matched automatically to the figure's text: EGFR, XIAP, FOXO1, BAD, BCL2, FOXO3, FOXO4, EGF

Caption: Schematic representation of survival signaling vs. proliferative signaling from the EGF receptor based on surface restriction of EGFR activation. The TNC EGF-like repeats provide for less efficient activation of the Ras-Raf-ERK and PI3kinase-Akt pathways in a persistent staccato manner; this leads to survival signaling. However, soluble EGF ligands drive EGFR internalization with the endosomal active EGFR efficiently signaling via the Ras-Raf-ERK pathway to drive mitogenesis. Not shown are the motogenic pathways (PLCgamma, ERK-calpain II, and PKCdelta) that are preferentially signaled from surface restricted EGFR.
Paper: Tenascin-C Signaling in melanoma. Hanshuang Shao, et al. Cell Adh Migr. 2015 Jan-Apr;9(1-2):125-130. PMC4422811, F2
Pathway figure: Survival signaling vs
